Pathway figure: Signaling pathways involved in diabetic nephropathy (DN) pathogenesis
Paper: Chinese medicines in the treatment of experimental diabetic nephropathy. Jing-Yi Liu, et al. Chin Med. 2016;11:6. PMC4765093, F2

Caption: Potential signaling pathways involved in diabetic nephropathy (DN) pathogenesis. Activation of receptor of advanced glycation end-products (RAGE) by advanced glycation end-products (AGEs) results in reactive oxidative species (ROS) overproduction, leading to oxidative stress. Meanwhile, the polyol pathway activated by intracellular glucose further aggravates the oxidative stress. Activation of protein kinase C (PKC) via the polyol pathway is another major source of ROS production. Mitochondrial damage also contributes to ROS production. ROS overproduction and impaired anti-oxidant response cause oxidative stress, which activates nuclear factor (NF)-κB and upregulates monocyte chemoattractant protein (MCP)-1, interleukin (IL)-6, tumor necrosis factor (TNF)-α, and transforming growth factor (TGF)-β. Thereafter, the inflammation induces endoplasmic reticulum (ER) stress via unfolded protein response pathways, resulting in metabolic disorders and apoptosis
